Pathway figure: Neurodegenerative disorders signaling pathway and the predicted gene targets of miR-19a (SOD1) and miR-126, which are involved in the insulin signaling pathway
Paper: The Role of Deregulated MicroRNAs in Age-Related Macular Degeneration Pathology. Hanan ElShelmani, et al. Transl Vis Sci Technol. 2021 Feb;10(2):12. PMC7881277, F4
Possible Homo sapiens genes, matched automatically to the figure's text: PARK3, SNCA, PINK1, UCHL1, PARK10, LRRK2, PARK7, NR4A2, APP, BAD, NEFH, ALS2, SOD1, APBA1, APOE, CASP1, BCL2L1, CASP7, CASP3, BAX, NGFR, GFAP, APLP1, HSPA5, BCL2, GRB2, CASP8, CASP6, CREBBP

Caption: Neurodegenerative disorders signaling pathway and the predicted gene targets of miR-19a (SOD1) and miR-126, which are involved in the insulin signaling pathway. Core image from KEGG.
